Organism: Bos taurus

Pathways
De Novo Triacylglycerol Biosynthesis TG(14:1(9Z)/18:1(11Z)/20:3(8Z,11Z,14Z)) (SMP0073227); De Novo Triacylglycerol Biosynthesis TG(14:1(9Z)/18:1(11Z)/20:4(5Z,8Z,11Z,14Z)) (SMP0073228); De Novo Triacylglycerol Biosynthesis TG(14:1(9Z)/18:1(11Z)/20:4(8Z,11Z,14Z,17Z)) (SMP0073229); De Novo Triacylglycerol Biosynthesis TG(14:1(9Z)/18:1(11Z)/20:5(5Z,8Z,11Z,14Z,17Z)) (SMP0073230); De Novo Triacylglycerol Biosynthesis TG(14:1(9Z)/18:1(11Z)/22:0) (SMP0073231); De Novo Triacylglycerol Biosynthesis TG(14:1(9Z)/18:1(11Z)/22:1(13Z)) (SMP0073232); De Novo Triacylglycerol Biosynthesis TG(14:1(9Z)/18:1(11Z)/22:2(13Z,16Z)) (SMP0073233); De Novo Triacylglycerol Biosynthesis TG(14:1(9Z)/18:1(11Z)/22:4(7Z,10Z,13Z,16Z)) (SMP0073234); De Novo Triacylglycerol Biosynthesis TG(14:1(9Z)/18:1(11Z)/22:5(4Z,7Z,10Z,13Z,16Z)) (SMP0073235); De Novo Triacylglycerol Biosynthesis TG(14:1(9Z)/18:1(11Z)/22:5(7Z,10Z,13Z,16Z,19Z)) (SMP0073236); De Novo Triacylglycerol Biosynthesis TG(14:1(9Z)/18:1(11Z)/22:6(4Z,7Z,10Z,13Z,16Z,19Z)) (SMP0073237); De Novo Triacylglycerol Biosynthesis TG(14:1(9Z)/18:1(11Z)/24:0) (SMP0073238); De Novo Triacylglycerol Biosynthesis TG(14:1(9Z)/18:1(11Z)/24:1(15Z)) (SMP0073239); De Novo Triacylglycerol Biosynthesis TG(14:1(9Z)/18:1(9Z)/18:1(9Z)) (SMP0073240); De Novo Triacylglycerol Biosynthesis TG(14:1(9Z)/18:1(9Z)/18:2(9Z,12Z)) (SMP0073241); De Novo Triacylglycerol Biosynthesis TG(14:1(9Z)/18:1(9Z)/18:3(6Z,9Z,12Z)) (SMP0073242); De Novo Triacylglycerol Biosynthesis TG(14:1(9Z)/18:1(9Z)/18:3(9Z,12Z,15Z)) (SMP0073243); De Novo Triacylglycerol Biosynthesis TG(14:1(9Z)/18:1(9Z)/18:4(6Z,9Z,12Z,15Z)) (SMP0073244); De Novo Triacylglycerol Biosynthesis TG(14:1(9Z)/18:1(9Z)/20:0) (SMP0073245); De Novo Triacylglycerol Biosynthesis TG(14:1(9Z)/18:1(9Z)/20:1(11Z)) (SMP0073246); De Novo Triacylglycerol Biosynthesis TG(14:1(9Z)/18:1(9Z)/20:2(11Z,14Z)) (SMP0073247); De Novo Triacylglycerol Biosynthesis TG(14:1(9Z)/18:1(9Z)/20:3(5Z,8Z,11Z)) (SMP0073248); De Novo Triacylglycerol Biosynthesis TG(14:1(9Z)/18:1(9Z)/20:3(8Z,11Z,14Z)) (SMP0073249); De Novo Triacylglycerol Biosynthesis TG(14:1(9Z)/18:1(9Z)/20:4(5Z,8Z,11Z,14Z)) (SMP0073250); De Novo Triacylglycerol Biosynthesis TG(14:1(9Z)/18:1(9Z)/20:4(8Z,11Z,14Z,17Z)) (SMP0073251); De Novo Triacylglycerol Biosynthesis TG(14:1(9Z)/18:1(9Z)/20:5(5Z,8Z,11Z,14Z,17Z)) (SMP0073252); De Novo Triacylglycerol Biosynthesis TG(14:1(9Z)/18:1(9Z)/22:0) (SMP0073253); De Novo Triacylglycerol Biosynthesis TG(14:1(9Z)/18:1(9Z)/22:1(13Z)) (SMP0073254); De Novo Triacylglycerol Biosynthesis TG(14:1(9Z)/18:1(9Z)/22:2(13Z,16Z)) (SMP0073255); De Novo Triacylglycerol Biosynthesis TG(14:1(9Z)/18:1(9Z)/22:4(7Z,10Z,13Z,16Z)) (SMP0073256); De Novo Triacylglycerol Biosynthesis TG(14:1(9Z)/18:1(9Z)/22:5(4Z,7Z,10Z,13Z,16Z)) (SMP0073257); De Novo Triacylglycerol Biosynthesis TG(14:1(9Z)/18:1(9Z)/22:5(7Z,10Z,13Z,16Z,19Z)) (SMP0073258); De Novo Triacylglycerol Biosynthesis TG(14:1(9Z)/18:1(9Z)/22:6(4Z,7Z,10Z,13Z,16Z,19Z)) (SMP0073259); De Novo Triacylglycerol Biosynthesis TG(14:1(9Z)/18:1(9Z)/24:0) (SMP0073260); De Novo Triacylglycerol Biosynthesis TG(14:1(9Z)/18:1(9Z)/24:1(15Z)) (SMP0073261); De Novo Triacylglycerol Biosynthesis TG(14:1(9Z)/18:2(9Z,12Z)/18:2(9Z,12Z)) (SMP0073262); De Novo Triacylglycerol Biosynthesis TG(14:1(9Z)/18:2(9Z,12Z)/18:3(6Z,9Z,12Z)) (SMP0073263); De Novo Triacylglycerol Biosynthesis TG(14:1(9Z)/18:2(9Z,12Z)/18:3(9Z,12Z,15Z)) (SMP0073264); De Novo Triacylglycerol Biosynthesis TG(14:1(9Z)/18:2(9Z,12Z)/18:4(6Z,9Z,12Z,15Z)) (SMP0073265); De Novo Triacylglycerol Biosynthesis TG(14:1(9Z)/18:2(9Z,12Z)/20:0) (SMP0073266); De Novo Triacylglycerol Biosynthesis TG(14:1(9Z)/18:2(9Z,12Z)/20:1(11Z)) (SMP0073267); De Novo Triacylglycerol Biosynthesis TG(14:1(9Z)/18:2(9Z,12Z)/20:2(11Z,14Z)) (SMP0073268); De Novo Triacylglycerol Biosynthesis TG(14:1(9Z)/18:2(9Z,12Z)/20:3(5Z,8Z,11Z)) (SMP0073269); De Novo Triacylglycerol Biosynthesis TG(14:1(9Z)/18:2(9Z,12Z)/20:3(8Z,11Z,14Z)) (SMP0073270); De Novo Triacylglycerol Biosynthesis TG(14:1(9Z)/18:2(9Z,12Z)/20:4(5Z,8Z,11Z,14Z)) (SMP0073271); De Novo Triacylglycerol Biosynthesis TG(14:1(9Z)/18:2(9Z,12Z)/20:4(8Z,11Z,14Z,17Z)) (SMP0073272); De Novo Triacylglycerol Biosynthesis TG(14:1(9Z)/18:2(9Z,12Z)/20:5(5Z,8Z,11Z,14Z,17Z)) (SMP0073273); De Novo Triacylglycerol Biosynthesis TG(14:1(9Z)/18:2(9Z,12Z)/22:0) (SMP0073274); De Novo Triacylglycerol Biosynthesis TG(14:1(9Z)/18:2(9Z,12Z)/22:1(13Z)) (SMP0073275); De Novo Triacylglycerol Biosynthesis TG(14:1(9Z)/18:2(9Z,12Z)/22:2(13Z,16Z)) (SMP0073276); De Novo Triacylglycerol Biosynthesis TG(14:1(9Z)/18:2(9Z,12Z)/22:4(7Z,10Z,13Z,16Z)) (SMP0073277); De Novo Triacylglycerol Biosynthesis TG(14:1(9Z)/18:2(9Z,12Z)/22:5(4Z,7Z,10Z,13Z,16Z)) (SMP0073278); De Novo Triacylglycerol Biosynthesis TG(14:1(9Z)/18:2(9Z,12Z)/22:5(7Z,10Z,13Z,16Z,19Z)) (SMP0073279); De Novo Triacylglycerol Biosynthesis TG(14:1(9Z)/18:2(9Z,12Z)/22:6(4Z,7Z,10Z,13Z,16Z,19Z)) (SMP0073280); De Novo Triacylglycerol Biosynthesis TG(14:1(9Z)/18:2(9Z,12Z)/24:0) (SMP0073281); De Novo Triacylglycerol Biosynthesis TG(14:1(9Z)/18:2(9Z,12Z)/24:1(15Z)) (SMP0073282); De Novo Triacylglycerol Biosynthesis TG(14:1(9Z)/18:3(6Z,9Z,12Z)/18:3(6Z,9Z,12Z)) (SMP0073283); De Novo Triacylglycerol Biosynthesis TG(14:1(9Z)/18:3(6Z,9Z,12Z)/18:3(9Z,12Z,15Z)) (SMP0073284); De Novo Triacylglycerol Biosynthesis TG(14:1(9Z)/18:3(6Z,9Z,12Z)/18:4(6Z,9Z,12Z,15Z)) (SMP0073285); De Novo Triacylglycerol Biosynthesis TG(14:1(9Z)/18:3(6Z,9Z,12Z)/20:0) (SMP0073286); De Novo Triacylglycerol Biosynthesis TG(14:1(9Z)/18:3(6Z,9Z,12Z)/20:1(11Z)) (SMP0073287); De Novo Triacylglycerol Biosynthesis TG(14:1(9Z)/18:3(6Z,9Z,12Z)/20:2(11Z,14Z)) (SMP0073288); De Novo Triacylglycerol Biosynthesis TG(14:1(9Z)/18:3(6Z,9Z,12Z)/20:3(5Z,8Z,11Z)) (SMP0073289); De Novo Triacylglycerol Biosynthesis TG(14:1(9Z)/18:3(6Z,9Z,12Z)/20:3(8Z,11Z,14Z)) (SMP0073290); De Novo Triacylglycerol Biosynthesis TG(14:1(9Z)/18:3(6Z,9Z,12Z)/20:4(5Z,8Z,11Z,14Z)) (SMP0073291); De Novo Triacylglycerol Biosynthesis TG(14:1(9Z)/18:3(6Z,9Z,12Z)/20:4(8Z,11Z,14Z,17Z)) (SMP0073292); De Novo Triacylglycerol Biosynthesis TG(14:1(9Z)/18:3(6Z,9Z,12Z)/20:5(5Z,8Z,11Z,14Z,17Z)) (SMP0073293); De Novo Triacylglycerol Biosynthesis TG(14:1(9Z)/18:3(6Z,9Z,12Z)/22:0) (SMP0073294); De Novo Triacylglycerol Biosynthesis TG(14:1(9Z)/18:3(6Z,9Z,12Z)/22:1(13Z)) (SMP0073295); De Novo Triacylglycerol Biosynthesis TG(14:1(9Z)/18:3(6Z,9Z,12Z)/22:2(13Z,16Z)) (SMP0073296); De Novo Triacylglycerol Biosynthesis TG(14:1(9Z)/18:3(6Z,9Z,12Z)/22:4(7Z,10Z,13Z,16Z)) (SMP0073297); De Novo Triacylglycerol Biosynthesis TG(14:1(9Z)/18:3(6Z,9Z,12Z)/22:5(4Z,7Z,10Z,13Z,16Z)) (SMP0073298); De Novo Triacylglycerol Biosynthesis TG(14:1(9Z)/18:3(6Z,9Z,12Z)/22:5(7Z,10Z,13Z,16Z,19Z)) (SMP0073299); De Novo Triacylglycerol Biosynthesis TG(14:1(9Z)/18:3(6Z,9Z,12Z)/22:6(4Z,7Z,10Z,13Z,16Z,19Z)) (SMP0073300); De Novo Triacylglycerol Biosynthesis TG(14:1(9Z)/18:3(6Z,9Z,12Z)/24:0) (SMP0073301); De Novo Triacylglycerol Biosynthesis TG(14:1(9Z)/18:3(6Z,9Z,12Z)/24:1(15Z)) (SMP0073302); De Novo Triacylglycerol Biosynthesis TG(14:1(9Z)/18:3(9Z,12Z,15Z)/18:3(9Z,12Z,15Z)) (SMP0073303); De Novo Triacylglycerol Biosynthesis TG(14:1(9Z)/18:3(9Z,12Z,15Z)/18:4(6Z,9Z,12Z,15Z)) (SMP0073304); De Novo Triacylglycerol Biosynthesis TG(14:1(9Z)/18:3(9Z,12Z,15Z)/20:0) (SMP0073305); De Novo Triacylglycerol Biosynthesis TG(14:1(9Z)/18:3(9Z,12Z,15Z)/20:1(11Z)) (SMP0073306); De Novo Triacylglycerol Biosynthesis TG(14:1(9Z)/18:3(9Z,12Z,15Z)/20:2(11Z,14Z)) (SMP0073307); De Novo Triacylglycerol Biosynthesis TG(14:1(9Z)/18:3(9Z,12Z,15Z)/20:3(5Z,8Z,11Z)) (SMP0073308); De Novo Triacylglycerol Biosynthesis TG(14:1(9Z)/18:3(9Z,12Z,15Z)/20:3(8Z,11Z,14Z)) (SMP0073309); De Novo Triacylglycerol Biosynthesis TG(14:1(9Z)/18:3(9Z,12Z,15Z)/20:4(5Z,8Z,11Z,14Z)) (SMP0073310); De Novo Triacylglycerol Biosynthesis TG(14:1(9Z)/18:3(9Z,12Z,15Z)/20:4(8Z,11Z,14Z,17Z)) (SMP0073311); De Novo Triacylglycerol Biosynthesis TG(14:1(9Z)/18:3(9Z,12Z,15Z)/20:5(5Z,8Z,11Z,14Z,17Z)) (SMP0073312); De Novo Triacylglycerol Biosynthesis TG(14:1(9Z)/18:3(9Z,12Z,15Z)/22:0) (SMP0073313); De Novo Triacylglycerol Biosynthesis TG(14:1(9Z)/18:3(9Z,12Z,15Z)/22:1(13Z)) (SMP0073314); De Novo Triacylglycerol Biosynthesis TG(14:1(9Z)/18:3(9Z,12Z,15Z)/22:2(13Z,16Z)) (SMP0073315); De Novo Triacylglycerol Biosynthesis TG(14:1(9Z)/18:3(9Z,12Z,15Z)/22:4(7Z,10Z,13Z,16Z)) (SMP0073316); De Novo Triacylglycerol Biosynthesis TG(14:1(9Z)/18:3(9Z,12Z,15Z)/22:5(4Z,7Z,10Z,13Z,16Z)) (SMP0073317); De Novo Triacylglycerol Biosynthesis TG(14:1(9Z)/18:3(9Z,12Z,15Z)/22:5(7Z,10Z,13Z,16Z,19Z)) (SMP0073318); De Novo Triacylglycerol Biosynthesis TG(14:1(9Z)/18:3(9Z,12Z,15Z)/22:6(4Z,7Z,10Z,13Z,16Z,19Z)) (SMP0073319); De Novo Triacylglycerol Biosynthesis TG(14:1(9Z)/18:3(9Z,12Z,15Z)/24:0) (SMP0073320); De Novo Triacylglycerol Biosynthesis TG(14:1(9Z)/18:3(9Z,12Z,15Z)/24:1(15Z)) (SMP0073321); De Novo Triacylglycerol Biosynthesis TG(14:1(9Z)/18:4(6Z,9Z,12Z,15Z)/18:4(6Z,9Z,12Z,15Z)) (SMP0073322); De Novo Triacylglycerol Biosynthesis TG(14:1(9Z)/18:4(6Z,9Z,12Z,15Z)/20:0) (SMP0073323); De Novo Triacylglycerol Biosynthesis TG(14:1(9Z)/18:4(6Z,9Z,12Z,15Z)/20:1(11Z)) (SMP0073324); De Novo Triacylglycerol Biosynthesis TG(14:1(9Z)/18:4(6Z,9Z,12Z,15Z)/20:2(11Z,14Z)) (SMP0073325); De Novo Triacylglycerol Biosynthesis TG(14:1(9Z)/18:4(6Z,9Z,12Z,15Z)/20:3(5Z,8Z,11Z)) (SMP0073326); De Novo Triacylglycerol Biosynthesis TG(14:1(9Z)/18:4(6Z,9Z,12Z,15Z)/20:3(8Z,11Z,14Z)) (SMP0073327); De Novo Triacylglycerol Biosynthesis TG(14:1(9Z)/18:4(6Z,9Z,12Z,15Z)/20:4(5Z,8Z,11Z,14Z)) (SMP0073328); De Novo Triacylglycerol Biosynthesis TG(14:1(9Z)/18:4(6Z,9Z,12Z,15Z)/20:4(8Z,11Z,14Z,17Z)) (SMP0073329); De Novo Triacylglycerol Biosynthesis TG(14:1(9Z)/18:4(6Z,9Z,12Z,15Z)/20:5(5Z,8Z,11Z,14Z,17Z)) (SMP0073330); De Novo Triacylglycerol Biosynthesis TG(14:1(9Z)/18:4(6Z,9Z,12Z,15Z)/22:0) (SMP0073331); De Novo Triacylglycerol Biosynthesis TG(14:1(9Z)/18:4(6Z,9Z,12Z,15Z)/22:1(13Z)) (SMP0073332); De Novo Triacylglycerol Biosynthesis TG(14:1(9Z)/18:4(6Z,9Z,12Z,15Z)/22:2(13Z,16Z)) (SMP0073333); De Novo Triacylglycerol Biosynthesis TG(14:1(9Z)/18:4(6Z,9Z,12Z,15Z)/22:4(7Z,10Z,13Z,16Z)) (SMP0073334); De Novo Triacylglycerol Biosynthesis TG(14:1(9Z)/18:4(6Z,9Z,12Z,15Z)/22:5(4Z,7Z,10Z,13Z,16Z)) (SMP0073335); De Novo Triacylglycerol Biosynthesis TG(14:1(9Z)/18:4(6Z,9Z,12Z,15Z)/22:5(7Z,10Z,13Z,16Z,19Z)) (SMP0073336); De Novo Triacylglycerol Biosynthesis TG(14:1(9Z)/18:4(6Z,9Z,12Z,15Z)/22:6(4Z,7Z,10Z,13Z,16Z,19Z)) (SMP0073337); De Novo Triacylglycerol Biosynthesis TG(14:1(9Z)/18:4(6Z,9Z,12Z,15Z)/24:0) (SMP0073338); De Novo Triacylglycerol Biosynthesis TG(14:1(9Z)/18:4(6Z,9Z,12Z,15Z)/24:1(15Z)) (SMP0073339); De Novo Triacylglycerol Biosynthesis TG(14:1(9Z)/20:0/20:0) (SMP0073340); De Novo Triacylglycerol Biosynthesis TG(14:1(9Z)/20:0/20:1(11Z)) (SMP0073341); De Novo Triacylglycerol Biosynthesis TG(14:1(9Z)/20:0/20:2(11Z,14Z)) (SMP0073342); De Novo Triacylglycerol Biosynthesis TG(14:1(9Z)/20:0/20:3(5Z,8Z,11Z)) (SMP0073343); De Novo Triacylglycerol Biosynthesis TG(14:1(9Z)/20:0/20:3(8Z,11Z,14Z)) (SMP0073344); De Novo Triacylglycerol Biosynthesis TG(14:1(9Z)/20:0/20:4(5Z,8Z,11Z,14Z)) (SMP0073345); De Novo Triacylglycerol Biosynthesis TG(14:1(9Z)/20:0/20:4(8Z,11Z,14Z,17Z)) (SMP0073346); De Novo Triacylglycerol Biosynthesis TG(14:1(9Z)/20:0/20:5(5Z,8Z,11Z,14Z,17Z)) (SMP0073347); De Novo Triacylglycerol Biosynthesis TG(14:1(9Z)/20:0/22:0) (SMP0073348); De Novo Triacylglycerol Biosynthesis TG(14:1(9Z)/20:0/22:1(13Z)) (SMP0073349); De Novo Triacylglycerol Biosynthesis TG(14:1(9Z)/20:0/22:2(13Z,16Z)) (SMP0073350); De Novo Triacylglycerol Biosynthesis TG(14:1(9Z)/20:0/22:4(7Z,10Z,13Z,16Z)) (SMP0073351); De Novo Triacylglycerol Biosynthesis TG(14:1(9Z)/20:0/22:5(4Z,7Z,10Z,13Z,16Z)) (SMP0073352); De Novo Triacylglycerol Biosynthesis TG(14:1(9Z)/20:0/22:5(7Z,10Z,13Z,16Z,19Z)) (SMP0073353); De Novo Triacylglycerol Biosynthesis TG(14:1(9Z)/20:0/22:6(4Z,7Z,10Z,13Z,16Z,19Z)) (SMP0073354); De Novo Triacylglycerol Biosynthesis TG(14:1(9Z)/20:0/24:0) (SMP0073355); De Novo Triacylglycerol Biosynthesis TG(14:1(9Z)/20:0/24:1(15Z)) (SMP0073356); De Novo Triacylglycerol Biosynthesis TG(14:1(9Z)/20:1(11Z)/20:1(11Z)) (SMP0073357); De Novo Triacylglycerol Biosynthesis TG(14:1(9Z)/20:1(11Z)/20:2(11Z,14Z)) (SMP0073358); De Novo Triacylglycerol Biosynthesis TG(14:1(9Z)/20:1(11Z)/20:3(5Z,8Z,11Z)) (SMP0073359); De Novo Triacylglycerol Biosynthesis TG(14:1(9Z)/20:1(11Z)/20:3(8Z,11Z,14Z)) (SMP0073360); De Novo Triacylglycerol Biosynthesis TG(14:1(9Z)/20:1(11Z)/20:4(5Z,8Z,11Z,14Z)) (SMP0073361); De Novo Triacylglycerol Biosynthesis TG(14:1(9Z)/20:1(11Z)/20:4(8Z,11Z,14Z,17Z)) (SMP0073362); De Novo Triacylglycerol Biosynthesis TG(14:1(9Z)/20:1(11Z)/20:5(5Z,8Z,11Z,14Z,17Z)) (SMP0073363); De Novo Triacylglycerol Biosynthesis TG(14:1(9Z)/20:1(11Z)/22:0) (SMP0073364); De Novo Triacylglycerol Biosynthesis TG(14:1(9Z)/20:1(11Z)/22:1(13Z)) (SMP0073365); De Novo Triacylglycerol Biosynthesis TG(14:1(9Z)/20:1(11Z)/22:2(13Z,16Z)) (SMP0073366); De Novo Triacylglycerol Biosynthesis TG(14:1(9Z)/20:1(11Z)/22:4(7Z,10Z,13Z,16Z)) (SMP0073367); De Novo Triacylglycerol Biosynthesis TG(14:1(9Z)/20:1(11Z)/22:5(4Z,7Z,10Z,13Z,16Z)) (SMP0073368); De Novo Triacylglycerol Biosynthesis TG(14:1(9Z)/20:1(11Z)/22:5(7Z,10Z,13Z,16Z,19Z)) (SMP0073369); De Novo Triacylglycerol Biosynthesis TG(14:1(9Z)/20:1(11Z)/22:6(4Z,7Z,10Z,13Z,16Z,19Z)) (SMP0073370); De Novo Triacylglycerol Biosynthesis TG(14:1(9Z)/20:1(11Z)/24:0) (SMP0073371); De Novo Triacylglycerol Biosynthesis TG(14:1(9Z)/20:1(11Z)/24:1(15Z)) (SMP0073372); De Novo Triacylglycerol Biosynthesis TG(14:1(9Z)/20:2(11Z,14Z)/20:2(11Z,14Z)) (SMP0073373); De Novo Triacylglycerol Biosynthesis TG(14:1(9Z)/20:2(11Z,14Z)/20:3(5Z,8Z,11Z)) (SMP0073374); De Novo Triacylglycerol Biosynthesis TG(14:1(9Z)/20:2(11Z,14Z)/20:3(8Z,11Z,14Z)) (SMP0073375); De Novo Triacylglycerol Biosynthesis TG(14:1(9Z)/20:2(11Z,14Z)/20:4(5Z,8Z,11Z,14Z)) (SMP0073376); De Novo Triacylglycerol Biosynthesis TG(14:1(9Z)/20:2(11Z,14Z)/20:4(8Z,11Z,14Z,17Z)) (SMP0073377); De Novo Triacylglycerol Biosynthesis TG(14:1(9Z)/20:2(11Z,14Z)/20:5(5Z,8Z,11Z,14Z,17Z)) (SMP0073378); De Novo Triacylglycerol Biosynthesis TG(14:1(9Z)/20:2(11Z,14Z)/22:0) (SMP0073379); De Novo Triacylglycerol Biosynthesis TG(14:1(9Z)/20:2(11Z,14Z)/22:1(13Z)) (SMP0073380); De Novo Triacylglycerol Biosynthesis TG(14:1(9Z)/20:2(11Z,14Z)/22:2(13Z,16Z)) (SMP0073381); De Novo Triacylglycerol Biosynthesis TG(14:1(9Z)/20:2(11Z,14Z)/22:4(7Z,10Z,13Z,16Z)) (SMP0073382); De Novo Triacylglycerol Biosynthesis TG(14:1(9Z)/20:2(11Z,14Z)/22:5(4Z,7Z,10Z,13Z,16Z)) (SMP0073383); De Novo Triacylglycerol Biosynthesis TG(14:1(9Z)/20:2(11Z,14Z)/22:5(7Z,10Z,13Z,16Z,19Z)) (SMP0073384); De Novo Triacylglycerol Biosynthesis TG(14:1(9Z)/20:2(11Z,14Z)/22:6(4Z,7Z,10Z,13Z,16Z,19Z)) (SMP0073385); De Novo Triacylglycerol Biosynthesis TG(14:1(9Z)/20:2(11Z,14Z)/24:0) (SMP0073386); De Novo Triacylglycerol Biosynthesis TG(14:1(9Z)/20:2(11Z,14Z)/24:1(15Z)) (SMP0073387); De Novo Triacylglycerol Biosynthesis TG(14:1(9Z)/20:3(5Z,8Z,11Z)/20:3(5Z,8Z,11Z)) (SMP0073388); De Novo Triacylglycerol Biosynthesis TG(14:1(9Z)/20:3(5Z,8Z,11Z)/20:3(8Z,11Z,14Z)) (SMP0073389); De Novo Triacylglycerol Biosynthesis TG(14:1(9Z)/20:3(5Z,8Z,11Z)/20:4(5Z,8Z,11Z,14Z)) (SMP0073390); De Novo Triacylglycerol Biosynthesis TG(14:1(9Z)/20:3(5Z,8Z,11Z)/20:4(8Z,11Z,14Z,17Z)) (SMP0073391); De Novo Triacylglycerol Biosynthesis TG(14:1(9Z)/20:3(5Z,8Z,11Z)/20:5(5Z,8Z,11Z,14Z,17Z)) (SMP0073392); De Novo Triacylglycerol Biosynthesis TG(14:1(9Z)/20:3(5Z,8Z,11Z)/22:0) (SMP0073393); De Novo Triacylglycerol Biosynthesis TG(14:1(9Z)/20:3(5Z,8Z,11Z)/22:1(13Z)) (SMP0073394); De Novo Triacylglycerol Biosynthesis TG(14:1(9Z)/20:3(5Z,8Z,11Z)/22:2(13Z,16Z)) (SMP0073395); De Novo Triacylglycerol Biosynthesis TG(14:1(9Z)/20:3(5Z,8Z,11Z)/22:4(7Z,10Z,13Z,16Z)) (SMP0073396); De Novo Triacylglycerol Biosynthesis TG(14:1(9Z)/20:3(5Z,8Z,11Z)/22:5(4Z,7Z,10Z,13Z,16Z)) (SMP0073397); De Novo Triacylglycerol Biosynthesis TG(14:1(9Z)/20:3(5Z,8Z,11Z)/22:5(7Z,10Z,13Z,16Z,19Z)) (SMP0073398); De Novo Triacylglycerol Biosynthesis TG(14:1(9Z)/20:3(5Z,8Z,11Z)/22:6(4Z,7Z,10Z,13Z,16Z,19Z)) (SMP0073399); De Novo Triacylglycerol Biosynthesis TG(14:1(9Z)/20:3(5Z,8Z,11Z)/24:0) (SMP0073400); De Novo Triacylglycerol Biosynthesis TG(14:1(9Z)/20:3(5Z,8Z,11Z)/24:1(15Z)) (SMP0073401); De Novo Triacylglycerol Biosynthesis TG(14:1(9Z)/20:3(8Z,11Z,14Z)/20:3(8Z,11Z,14Z)) (SMP0073402); De Novo Triacylglycerol Biosynthesis TG(14:1(9Z)/20:3(8Z,11Z,14Z)/20:4(5Z,8Z,11Z,14Z)) (SMP0073403); De Novo Triacylglycerol Biosynthesis TG(14:1(9Z)/20:3(8Z,11Z,14Z)/20:4(8Z,11Z,14Z,17Z)) (SMP0073404); De Novo Triacylglycerol Biosynthesis TG(14:1(9Z)/20:3(8Z,11Z,14Z)/20:5(5Z,8Z,11Z,14Z,17Z)) (SMP0073405); De Novo Triacylglycerol Biosynthesis TG(14:1(9Z)/20:3(8Z,11Z,14Z)/22:0) (SMP0073406); De Novo Triacylglycerol Biosynthesis TG(14:1(9Z)/20:3(8Z,11Z,14Z)/22:1(13Z)) (SMP0073407); De Novo Triacylglycerol Biosynthesis TG(14:1(9Z)/20:3(8Z,11Z,14Z)/22:2(13Z,16Z)) (SMP0073408); De Novo Triacylglycerol Biosynthesis TG(14:1(9Z)/20:3(8Z,11Z,14Z)/22:4(7Z,10Z,13Z,16Z)) (SMP0073409); De Novo Triacylglycerol Biosynthesis TG(14:1(9Z)/20:3(8Z,11Z,14Z)/22:5(4Z,7Z,10Z,13Z,16Z)) (SMP0073410); De Novo Triacylglycerol Biosynthesis TG(14:1(9Z)/20:3(8Z,11Z,14Z)/22:5(7Z,10Z,13Z,16Z,19Z)) (SMP0073411); De Novo Triacylglycerol Biosynthesis TG(14:1(9Z)/20:3(8Z,11Z,14Z)/22:6(4Z,7Z,10Z,13Z,16Z,19Z)) (SMP0073412); De Novo Triacylglycerol Biosynthesis TG(14:1(9Z)/20:3(8Z,11Z,14Z)/24:0) (SMP0073413); De Novo Triacylglycerol Biosynthesis TG(14:1(9Z)/20:3(8Z,11Z,14Z)/24:1(15Z)) (SMP0073414); De Novo Triacylglycerol Biosynthesis TG(14:1(9Z)/20:4(5Z,8Z,11Z,14Z)/20:4(5Z,8Z,11Z,14Z)) (SMP0073415); De Novo Triacylglycerol Biosynthesis TG(14:1(9Z)/20:4(5Z,8Z,11Z,14Z)/20:4(8Z,11Z,14Z,17Z)) (SMP0073416); De Novo Triacylglycerol Biosynthesis TG(14:1(9Z)/20:4(5Z,8Z,11Z,14Z)/20:5(5Z,8Z,11Z,14Z,17Z)) (SMP0073417); De Novo Triacylglycerol Biosynthesis TG(14:1(9Z)/20:4(5Z,8Z,11Z,14Z)/22:0) (SMP0073418); De Novo Triacylglycerol Biosynthesis TG(14:1(9Z)/20:4(5Z,8Z,11Z,14Z)/22:1(13Z)) (SMP0073419); De Novo Triacylglycerol Biosynthesis TG(14:1(9Z)/20:4(5Z,8Z,11Z,14Z)/22:2(13Z,16Z)) (SMP0073420); De Novo Triacylglycerol Biosynthesis TG(14:1(9Z)/20:4(5Z,8Z,11Z,14Z)/22:4(7Z,10Z,13Z,16Z)) (SMP0073421); De Novo Triacylglycerol Biosynthesis TG(14:1(9Z)/20:4(5Z,8Z,11Z,14Z)/22:5(4Z,7Z,10Z,13Z,16Z)) (SMP0073422); De Novo Triacylglycerol Biosynthesis TG(14:1(9Z)/20:4(5Z,8Z,11Z,14Z)/22:5(7Z,10Z,13Z,16Z,19Z)) (SMP0073423); De Novo Triacylglycerol Biosynthesis TG(14:1(9Z)/20:4(5Z,8Z,11Z,14Z)/22:6(4Z,7Z,10Z,13Z,16Z,19Z)) (SMP0073424); De Novo Triacylglycerol Biosynthesis TG(14:1(9Z)/20:4(5Z,8Z,11Z,14Z)/24:0) (SMP0073425); De Novo Triacylglycerol Biosynthesis TG(14:1(9Z)/20:4(5Z,8Z,11Z,14Z)/24:1(15Z)) (SMP0073426); De Novo Triacylglycerol Biosynthesis TG(14:1(9Z)/20:4(8Z,11Z,14Z,17Z)/20:4(8Z,11Z,14Z,17Z)) (SMP0073427); De Novo Triacylglycerol Biosynthesis TG(14:1(9Z)/20:4(8Z,11Z,14Z,17Z)/20:5(5Z,8Z,11Z,14Z,17Z)) (SMP0073428); De Novo Triacylglycerol Biosynthesis TG(14:1(9Z)/20:4(8Z,11Z,14Z,17Z)/22:0) (SMP0073429); De Novo Triacylglycerol Biosynthesis TG(14:1(9Z)/20:4(8Z,11Z,14Z,17Z)/22:1(13Z)) (SMP0073430); De Novo Triacylglycerol Biosynthesis TG(14:1(9Z)/20:4(8Z,11Z,14Z,17Z)/22:2(13Z,16Z)) (SMP0073431); De Novo Triacylglycerol Biosynthesis TG(14:1(9Z)/20:4(8Z,11Z,14Z,17Z)/22:4(7Z,10Z,13Z,16Z)) (SMP0073432); De Novo Triacylglycerol Biosynthesis TG(14:1(9Z)/20:4(8Z,11Z,14Z,17Z)/22:5(4Z,7Z,10Z,13Z,16Z)) (SMP0073433); De Novo Triacylglycerol Biosynthesis TG(14:1(9Z)/20:4(8Z,11Z,14Z,17Z)/22:5(7Z,10Z,13Z,16Z,19Z)) (SMP0073434); De Novo Triacylglycerol Biosynthesis TG(14:1(9Z)/20:4(8Z,11Z,14Z,17Z)/22:6(4Z,7Z,10Z,13Z,16Z,19Z)) (SMP0073435); De Novo Triacylglycerol Biosynthesis TG(14:1(9Z)/20:4(8Z,11Z,14Z,17Z)/24:0) (SMP0073436); De Novo Triacylglycerol Biosynthesis TG(14:1(9Z)/20:4(8Z,11Z,14Z,17Z)/24:1(15Z)) (SMP0073437); De Novo Triacylglycerol Biosynthesis TG(14:1(9Z)/20:5(5Z,8Z,11Z,14Z,17Z)/20:5(5Z,8Z,11Z,14Z,17Z)) (SMP0073438); De Novo Triacylglycerol Biosynthesis TG(14:1(9Z)/20:5(5Z,8Z,11Z,14Z,17Z)/22:0) (SMP0073439); De Novo Triacylglycerol Biosynthesis TG(14:1(9Z)/20:5(5Z,8Z,11Z,14Z,17Z)/22:1(13Z)) (SMP0073440); De Novo Triacylglycerol Biosynthesis TG(14:1(9Z)/20:5(5Z,8Z,11Z,14Z,17Z)/22:2(13Z,16Z)) (SMP0073441); De Novo Triacylglycerol Biosynthesis TG(14:1(9Z)/20:5(5Z,8Z,11Z,14Z,17Z)/22:4(7Z,10Z,13Z,16Z)) (SMP0073442); De Novo Triacylglycerol Biosynthesis TG(14:1(9Z)/20:5(5Z,8Z,11Z,14Z,17Z)/22:5(4Z,7Z,10Z,13Z,16Z)) (SMP0073443); De Novo Triacylglycerol Biosynthesis TG(14:1(9Z)/20:5(5Z,8Z,11Z,14Z,17Z)/22:5(7Z,10Z,13Z,16Z,19Z)) (SMP0073444); De Novo Triacylglycerol Biosynthesis TG(14:1(9Z)/20:5(5Z,8Z,11Z,14Z,17Z)/22:6(4Z,7Z,10Z,13Z,16Z,19Z)) (SMP0073445); De Novo Triacylglycerol Biosynthesis TG(14:1(9Z)/20:5(5Z,8Z,11Z,14Z,17Z)/24:0) (SMP0073446); De Novo Triacylglycerol Biosynthesis TG(14:1(9Z)/20:5(5Z,8Z,11Z,14Z,17Z)/24:1(15Z)) (SMP0073447); De Novo Triacylglycerol Biosynthesis TG(14:1(9Z)/22:0/22:0) (SMP0073448); De Novo Triacylglycerol Biosynthesis TG(14:1(9Z)/22:0/22:1(13Z)) (SMP0073449); De Novo Triacylglycerol Biosynthesis TG(14:1(9Z)/22:0/22:2(13Z,16Z)) (SMP0073450); De Novo Triacylglycerol Biosynthesis TG(14:1(9Z)/22:0/22:4(7Z,10Z,13Z,16Z)) (SMP0073451); De Novo Triacylglycerol Biosynthesis TG(14:1(9Z)/22:0/22:5(4Z,7Z,10Z,13Z,16Z)) (SMP0073452); De Novo Triacylglycerol Biosynthesis TG(14:1(9Z)/22:0/22:5(7Z,10Z,13Z,16Z,19Z)) (SMP0073453); De Novo Triacylglycerol Biosynthesis TG(14:1(9Z)/22:0/22:6(4Z,7Z,10Z,13Z,16Z,19Z)) (SMP0073454); De Novo Triacylglycerol Biosynthesis TG(14:1(9Z)/22:0/24:0) (SMP0073455); De Novo Triacylglycerol Biosynthesis TG(14:1(9Z)/22:0/24:1(15Z)) (SMP0073456); De Novo Triacylglycerol Biosynthesis TG(14:1(9Z)/22:1(13Z)/22:1(13Z)) (SMP0073457); De Novo Triacylglycerol Biosynthesis TG(14:1(9Z)/22:1(13Z)/22:2(13Z,16Z)) (SMP0073458); De Novo Triacylglycerol Biosynthesis TG(14:1(9Z)/22:1(13Z)/22:4(7Z,10Z,13Z,16Z)) (SMP0073459); De Novo Triacylglycerol Biosynthesis TG(14:1(9Z)/22:1(13Z)/22:5(4Z,7Z,10Z,13Z,16Z)) (SMP0073460); De Novo Triacylglycerol Biosynthesis TG(14:1(9Z)/22:1(13Z)/22:5(7Z,10Z,13Z,16Z,19Z)) (SMP0073461); De Novo Triacylglycerol Biosynthesis TG(14:1(9Z)/22:1(13Z)/22:6(4Z,7Z,10Z,13Z,16Z,19Z)) (SMP0073462); De Novo Triacylglycerol Biosynthesis TG(14:1(9Z)/22:1(13Z)/24:0) (SMP0073463); De Novo Triacylglycerol Biosynthesis TG(14:1(9Z)/22:1(13Z)/24:1(15Z)) (SMP0073464); De Novo Triacylglycerol Biosynthesis TG(14:1(9Z)/22:2(13Z,16Z)/22:2(13Z,16Z)) (SMP0073465); De Novo Triacylglycerol Biosynthesis TG(14:1(9Z)/22:2(13Z,16Z)/22:4(7Z,10Z,13Z,16Z)) (SMP0073466)

Protein: Dihydroxyacetone phosphate acyltransferase (gene GNPAT, UniProt A4IF87, BMDBP00212) (part 20 of 47)